Gallium
Homo sapiens, Comparative Toxicogenomics Database, MeSH D005708

Gallium results in increased activity of protein:
- CASP3, CASP8 (PMID 21194614)

Gallium analog binds to protein:
- TF (PMID 16938349)

Interactions in context:
- [TF protein binds to Gallium] which binds to TFRC protein (PMID 16988841)
- TF protein results in increased uptake of Gallium (PMID 16988841)

Effects on cell and tissue processes:
- [3-aminopyridine-2-carboxaldehyde thiosemicarbazone co-treated with Gallium] results in increased cell death, in Ovary, Cell Line, Tumor (PMID 21955844)
